An enzyme

Reaction
  (6aR,11aR)-3,9-dihydroxypterocarpan + [reduced NADPH---hemoprotein reductase] + O2 = (6aS,11aS)-3,6a,9-trihydroxypterocarpan + [oxidized NADPH---hemoprotein reductase] + H2O

Reactions in KEGG
  3,9-Dihydroxypterocarpan + [Reduced NADPH---hemoprotein reductase] + Oxygen <=> 3,6,9-Trihydroxypterocarpan + [Oxidized NADPH---hemoprotein reductase] + H2O (R03452)

Substrates
  (6aR,11aR)-3,9-dihydroxypterocarpan; [reduced NADPH---hemoprotein reductase]; O2

Products
  (6aS,11aS)-3,6a,9-trihydroxypterocarpan; [oxidized NADPH---hemoprotein reductase]; H2O

Pathways
  Isoflavonoid biosynthesis (map00943)
  Biosynthesis of secondary metabolites (map01110)

The enzyme described above: 3,9-dihydroxypterocarpan 6a-monooxygenase
EC 1.14.14.93
Class: Oxidoreductases > Acting on paired donors, with incorporation or reduction of molecular oxygen > With reduced flavin or flavoprotein as one donor, and incorporation of one atom of oxygen into the other donor
Systematic name: (6aR,11aR)-3,9-dihydroxypterocarpan,[reduced NADPH---hemoprotein reductase]:oxygen oxidoreductase (6a-hydroxylating)
Also called: 3,9-dihydroxypterocarpan 6a-hydroxylase; 3,9-dihydroxypterocarpan 6alpha-monooxygenase (erroneous); CYP93A1 (gene name)

Comment
  A cytochrome P-450 (heme-thiolate) protein found in soybean. The product of the reaction is the biosynthetic precursor of the glyceollin phytoalexins.

Orthologs
  3,9-dihydroxypterocarpan 6a-monooxygenase (CYP93A1, K13261)

History
  EC 1.14.14.93 created 1989 as EC 1.14.13.28, transferred 2018 to EC 1.14.14.93

References
  Hagmann ML et al. Induction of phytoalexin synthesis in soybean. Stereospecific 3,9-dihydroxypterocarpan 6a-hydroxylase from elicitor-induced soybean cell cultures. Eur J Biochem 142:127-31 (1984) PMID:6540173
  Schopfer CR et al. Molecular characterization and functional expression of dihydroxypterocarpan 6a-hydroxylase, an enzyme specific for pterocarpanoid phytoalexin biosynthesis in soybean (Glycine max L.). FEBS Lett 432:182-6 (1998) PMID:9720921
